Pathway: lipopolysaccharide biosynthesis
Organism: Chlamydophila psittaci (strain ATCC VR-125 / 6BC) (Chlamydia psittaci)

Class: Bacterial outer membrane biogenesis

Member: 2-dehydro-3-deoxyphosphooctonate aldolase, gene kdsA (CPSIT_0024), UniProt Q46225, EC 2.5.1.55
  D-arabinose 5-phosphate + phosphoenolpyruvate + H2O = 3-deoxy-alpha-D-manno-2-octulosonate-8-phosphate + phosphate [RHEA:14053]
  Location: Cytoplasm
